LexA regulon
Novosphingobium aromaticivorans DSM 12444, RegPrecise 3

Biological process: SOS response
Effector: DNA damage
Regulator family: LexA
Regulator locus tag: Saro_2029
Regulog: LexA - Sphingomonadales
Regulator type: Transcription factor
Regulation mode: repressor
Size: 13 genes in 10 operons
Method: comparative genomics reconstruction; positions are relative to the first gene's start codon

Regulated operons:
- yoaA. Site: GTTCCATTCCTGTTC at -27 (score 5). Genes: yoaA (Saro_2362): DinG family ATP-dependent helicase YoaA.
- COG3871. Site: GTTCTTTATATGTTC at -274 (score 5.1). Genes: COG3871 (Saro_2041): General stress protein.
- lexA. Site: GTTCCACATTCGTTC at -93 (score 5.3). Genes: lexA (Saro_2029): SOS-response repressor and protease LexA (EC 3.4.21.88).
- recA. Site: GTTCCCCCCTTGTTC at -88 (score 5.2). Genes: recA (Saro_1275): Recombinase A.
- rmuC. Site: GTTCCCATTTCGTTC at -30 (score 4.8). Genes: rmuC (Saro_2898): DNA recombination protein RmuC.
- imuA-imuB-dnaE2. Site: GAACATAATAGGAAC at -17 (score 0.9). Genes: imuA (Saro_1536): Predicted RecA/RadA recombinase; imuB (Saro_1537): DNA polymerase-like protein PA0670; dnaE2 (Saro_1538): DNA polymerase III alpha chain.
- radA-cvpA. Site: GTTCCAGATTTGTTC at -31 (score 5.2). Genes: radA (Saro_1956): DNA repair protein RadA; cvpA (Saro_1955): Colicin V production protein.
- PF06319. Site: GTTCAGCGTTTGTTC at -28 (score 4.2). Genes: PF06319 (Saro_0242): Conserved hypothetical protein.
- uvrD. Site: GGTCCCTATCTGTTC at -19 (score 4.9). Genes: uvrD (Saro_1293): ATP-dependent DNA helicase II.
- uvrA. Site: GAACATATATGGAAC at -25 (score 0.7). Genes: uvrA (Saro_1192): Excinuclease ABC subunit A.
